# The Tmem72 (Tmem72) Family (TC 8.A.230)

Transporter Classification Database family. Class 8: Accessory Factors Involved in Transport; subclass 8.A: Auxiliary transport proteins.

The TMEM72 (TMEM72) Family Transmembrane protein 72 (TMEM72) is involved in normal kidney development and tumorigenesis in renal cell carcinoma, but its biochemical function is not known. TMEM72 family members have (usually) four N-terminal TMSs and a long C-terminal hydrophilic tail. TMEM72 is localized to the plasma membrane but not the outer mitochondrial membrane. The TMSs are needed for proper protein folding or assembly, but the C-terminal region of TMEM72 is necessary for protein transport (Ding et al. 2023). In fact, the proximal C-terminal region is responsible for anterograde protein transport. KRKKRKAAPEVLA, which corresponds to amino acid positions 132-144 in the human TMEM72, participates in efficient cellular transport. The motifs 132KRKKRK137 and 139APEVLA144 are associated with COPII and are considered to cooperate with membrane trafficking. Because efficient membrane trafficking is crucial for cells to maintain normal function, these data may contribute to elucidating the pathogenesis of membrane trafficking-associated diseases. Bladder cancer (and probably other cancer) immunophenotypes revealed down-regulation of TMEM72 (Wrzesiński et al. 2015).